Proposed metabolic pathway for anaerobic propane oxidation coupled to nitrate reduction
Anaerobic oxidation of propane coupled to nitrate reduction by a lineage within the class Symbiobacteriia. Mengxiong Wu, et al. Nat Commun. 2022;13:6115. PMC9576796, F5

The ‘Ca. A. nitratireducens’ enrichment culture utilized an alkylsuccinate synthase to activate propane to n- and iso-propylsuccinate. Acetyl-CoA is produced after carbon-skeleton rearrangement, decarboxylation and beta-oxidation. Acetyl-CoA oxidation to CO2 is catalysed by enzymes involved in the oxidative tricarboxylic acid cycle or reverse Wood–Ljungdahl pathway (purple labels). ‘Ca. A. nitratireducens’ harboured all the enzymes involved in denitrification (NapAB, NorB, NosZ, except NirS/K) and DNRA processes (NapAB, NrfAH) (green text). Normalized gene expression for ‘Ca. A. nitratireducens’ is indicated as TPM (total transcripts per million). Increasing line thickness shows increasing gene expression values. Enzymes labelled in blue, green, purple and bold text were fully or partially identified in the protein extracts, while red text indicates enzymes were not detected. Alkylsuccinate synthase, Ass; Long-chain acyl-CoA synthetase, FadD; Methylmalonyl-CoA mutase, Mcm; Propionyl-CoA carboxylase, Pcc; Succinate-CoA ligase, Suc; Succinate dehydrogenase, Sdh; Tricarboxylic acid, TCA; CO dehydrogenase:Acetyl-CoA synthase, CODH/ACS; Methylenetetrahydrofolate dehydrogenase, Mthfd; methylenetetrahydrofolate reductase, Mthfr; Formyltetrahydrofolate deformylase, Fthd; Formate dehydrogenase, Fdh; F-type H+-transporting ATPase, ATP; NADH-quinone oxidoreductase, Nuo; Multicomponent Na+ H+ antiporter, Mnh; Menaquinol, MKH2; Menaquinone, MK; Nitrate reductase, Nap; Cytochrome c 552 nitrite reductase, Nrf; Nitric oxide reductase, Nor; Nitrous oxide reductase, Nos.

Text mining of the figure suggests these Homo sapiens genes: FADD, PCCB, MTHFR
